# Ras-related GTP-binding protein A/B
KEGG ortholog K16185
Symbol: RRAGA_B

[Pathways]
Autophagy - animal (map04140)
Lysosome (map04142)
mTOR signaling pathway (map04150)
Shigellosis (map05131)

[Genes in model organisms]
Homo sapiens (human): RRAGB, RRAGA
Mus musculus (house mouse): Rragb, Rraga
Drosophila melanogaster (fruit fly): RagA-B
Caenorhabditis elegans (nematode): raga-1
Saccharomyces cerevisiae (budding yeast): GTR1
Rattus norvegicus (rat): Rragb, Rraga
Danio rerio (zebrafish): rraga
Schizosaccharomyces pombe (fission yeast): gtr1

[References]
Sekiguchi T et al. Novel G proteins, Rag C and Rag D, interact with GTP-binding proteins, Rag A and Rag B. J Biol Chem 276:7246-57 (2001) doi:10.1074/jbc.M004389200
Kim E et al. Regulation of TORC1 by Rag GTPases in nutrient response. Nat Cell Biol 10:935-45 (2008) doi:10.1038/ncb1753
Schurmann A et al. Cloning of a novel family of mammalian GTP-binding proteins (RagA, RagBs, RagB1) with remote similarity to the Ras-related GTPases. J Biol Chem 270:28982-8 (1995) PMID:7499430
